Relations of Homo sapiens ACTR3 in PhosphoSitePlus, through Pathway Commons

ACTR3 has its phosphorylation controlled by MAPK6 [PMID 22115753, 22617229, 23186163, 23312004, 23911959, 24719451 and 3 more].